Diseases of Telomere Maintenance

Organism: Homo sapiens
Source: Reactome R-HSA-9673013

Somatic mutations or rearrangements in genes involved in telomere maintenance enable immortalization of cancer cells either through upregulation of telomerase activity or through activation of alternative lengthening of telomeres (ALT) (Killela et al. 2013, reviewed by Gocha et al. 2013, Pickett and Reddel 2015, Amorim et al. 2016, Yuan et al. 2019). Germline mutations in telomere maintenance genes lead to telomere syndromes, such as dyskeratosis congenita (DC) and Hoyeraal-Hreidarsson (HH) syndrome, characterized by impaired ability to maintain telomere lengths during growth and development, leading to abnormally short telomere lengths and genomic instability that affects multiple organs and is associated with increased risk of certain cancers (reviewed by Sarek et al. 2015).
References, PMID: 27657132, 23530248, 26581522, 26581521, 23219603, 31285550

Part of: Diseases of mitotic cell cycle
Contains the pathways:
- Alternative Lengthening of Telomeres (ALT)

Participating genes (sub-pathways included) (2): ATRX, DAXX